KSHV-induced activation of NFKB and Notch signalling pathways involved in atypical spindle cell differentiation and survival
Kaposi sarcoma herpesvirus pathogenesis. Giuseppe Mariggiò, et al. Philos Trans R Soc Lond B Biol Sci. 2017 Oct 19;372(1732):20160275. PMC5597742, F3

KSHV-induced activation of NF-κB and Notch signalling pathways involved in atypical spindle cell differentiation and survival. The viral proteins vFLIP and vGPCR mediate the atypical differentiation of endothelial cells by triggering the Notch signalling pathway; in addition, the vFLIP–IKKγ interaction activates the pro-survival NF-κB pathway.

Text mining of the figure suggests these Homo sapiens genes: NOTCH4, NOTCH2, NOTCH3, NOTCH1, IKBKG
